AMP biosynthesis via de novo pathway in Salmonella paratyphi A (strain ATCC 9150 / SARB42)

Class: Purine metabolism

Sub-pathway: AMP from IMP
Step 1 of 2: Adenylosuccinate synthetase, gene purA (SPA4183), UniProt Q5PL58, EC 6.3.4.4
  IMP + L-aspartate + GTP = N(6)-(1,2-dicarboxyethyl)-AMP + GDP + phosphate + 2 H(+) [RHEA:15753]
  Cofactors: Mg(2+)
  Location: Cytoplasm
  Function: Plays an important role in the de novo pathway of purine nucleotide biosynthesis. Catalyzes the first committed step in the biosynthesis of AMP from IMP.
  Evidence for the pathway: by sequence model
